One subsystem of Koduru2022 - Lactobacillus plantarum ATCC8014 (BioModels MODEL2210190006), a genome-scale metabolic model of Lactiplantibacillus plantarum: 12 reactions and 19 genes.

1. acetate kinase, EC 2.7.2.1
   Acetate + ATP ⇌ Acetyl phosphate + ADP  (cytoplasm)
   Genes: COBRAProtein35 or COBRAProtein37 or COBRAProtein36

2. phosphoketolase, EC 4.1.2.9
   Phosphate + D-Xylulose 5-phosphate ⇌ Acetyl phosphate + Glyceraldehyde 3-phosphate + H2O  (cytoplasm)
   Genes: COBRAProtein580 and COBRAProtein581

3. glucose 6-phosphate dehydrogenase, EC 1.1.1.49
   D-Glucose 6-phosphate + Nicotinamide adenine dinucleotide phosphate ⇌ 6-phospho-D-glucono-1,5-lactone + H+ + Nicotinamide adenine dinucleotide phosphate - reduced  (cytoplasm)
   Genes: COBRAProtein281

4. 6-phosphogluconolactonase, EC 3.1.1.31
   6-phospho-D-glucono-1,5-lactone + H2O → 6-Phospho-D-gluconate + H+  (cytoplasm)
   Genes: COBRAProtein552

5. phosphogluconate dehydrogenase, EC 1.1.1.44
   6-Phospho-D-gluconate + Nicotinamide adenine dinucleotide phosphate → CO2 + Nicotinamide adenine dinucleotide phosphate - reduced + D-Ribulose 5-phosphate  (cytoplasm)
   Genes: COBRAProtein537 or COBRAProtein536

6. ribulose 5-phosphate 3-epimerase, EC 5.1.3.1
   D-Ribulose 5-phosphate ⇌ D-Xylulose 5-phosphate  (cytoplasm)
   Genes: COBRAProtein646

7. beta-D-Glucose-6-phosphate:NADP+ 1-oxoreductase, EC 1.1.1.49
   beta-D-glucose 6-phosphate + Nicotinamide adenine dinucleotide phosphate ⇌ 6-phospho-D-glucono-1,5-lactone + H+ + Nicotinamide adenine dinucleotide phosphate - reduced  (cytoplasm)
   Genes: COBRAProtein281

8. succinate dehydrogenase (menaquinone 7), EC 1.3.5.1
   Menaquinone 7 + Succinate ⇌ Fumarate + Menaquinol 7  (cytoplasm)
   Genes: COBRAProtein673 or COBRAProtein671 or COBRAProtein675 or COBRAProtein676 or COBRAProtein672 or COBRAProtein674

9. fumarase, EC 4.2.1.2
   Fumarate + H2O ⇌ L-Malate  (cytoplasm)
   Genes: COBRAProtein273

10. malolactic enzyme, EC 4.1.1.101
   H+ + L-Malate → CO2 + L-Lactate  (cytoplasm)
   Genes: COBRAProtein431

11. malic enzyme (NAD), EC 1.1.1.38
   L-Malate + Nicotinamide adenine dinucleotide → CO2 + Nicotinamide adenine dinucleotide - reduced + Pyruvate  (cytoplasm)
   Genes: COBRAProtein455

12. phosphoketolase, EC 4.1.2.22
   D-Fructose 6-phosphate + Phosphate → Acetyl phosphate + D-Erythrose 4-phosphate + H2O  (cytoplasm)
   Genes: COBRAProtein580

Subsystem: Heterolactic fermentation